# The TMEM60/185A/203 or PF14967 (TMEM60/185A/203) Family (TC 8.A.76)

Transporter Classification Database family. Class 8: Accessory Factors Involved in Transport; subclass 8.A: Auxiliary transport proteins. 5 transport systems.

8.A.76.1.1  TMEM203 of 133 aas and 4 TMSs. An evolutionarily conserved regulator of cellular calcium homeostasis that is required for spermatogenesis. It provides a causal link between intracellular calcium regulation and spermiogenesis (Shambharkar et al. 2015).
  Example: TMEM203 of Homo sapiens
  Protein: TMEM203 (Q969S6) - Transmembrane protein 203 - Homo sapiens (Human) - 4 TMS - Endoplasmic reticulum membrane / Multi-pass membrane protein

8.A.76.1.2  TMEM60 (PF10269) of 133 aas and 4 TMSs in a 2 + 2 TMS arrangement.
  Example: TMEM60 of Homo sapiens
  Protein: TMEM60 (Q9H2L4) - Transmembrane protein 60 - Homo sapiens (Human) - 4 TMS - Membrane / Multi-pass membrane protein

8.A.76.1.3  TMEM185A of 345 aas and 8 TMSs
  Example: TMEM185 of Anas platyrhynchos (Mallard) (Anas boschas)
  Protein: R0L4Z1 - Transmembrane protein 185A - Anas platyrhynchos (Mallard) - 8 TMS

8.A.76.1.4  Uncharacterized protein of 296 aas and 7 or 8 TMSs. There are probably 8 TMSs, a duplication of the 4 TMSs present in 8.A.76.1.1 and 1.2.
  Example: UP of Rhizopus delemar (Mucormycosis agent) (Rhizopus arrhizus var. delemar)
  Protein: I1CE35 - Uncharacterized protein - Rhizopus delemar (strain RA 99-880 / ATCC MYA-4621 / FGSC 9543 / NRRL 43880) (Mucormycosis agent) - 7 TMS

8.A.76.2.1  Uncharacterized protein of 459 aas and 8 TMSs.
  Example: UP of Solanum tuberosum (Potato)
  Protein: LOC102582701 (M0ZJN1) - Uncharacterized protein - Solanum tuberosum (Potato) - 5 TMS